Dhx36 (MGI:MGI:1919412)
GO-CAM causal activity model. Organism: Mus musculus.

Annotated activities:
- Dhx36 has double-stranded RNA binding [sequence orthology: PMID 21266579]
- Dhx36 acts causally upstream of or within response to exogenous dsRNA [mutant phenotype: PMID 21703541]
- Dhx36 acts causally upstream of or within response to virus [mutant phenotype: PMID 21703541]
- Dhx36 has protein binding; input Ddx21 [physical interaction: PMID 21703541]